Organism: Homo sapiens

Complexes listed under this subunit:
- [this subunit], SNRNP25 [PDB; PDB:9gbz]
- [this subunit], PDCD7, SNRNP25 [PDB; PDB:9gcm]

Subunit: SNRNP35